Paxillin participates in MAPK and PI3K/AKT signaling pathways
The Role of Paxillin Aberrant Expression in Cancer and Its Potential as a Target for Cancer Therapy. Weixian Liu, et al. Int J Mol Sci. 2023 May;24(9). PMC10179295, F3

Paxillin participates in MAPK and PI3K/AKT signaling pathways. Paxillin is transferred to the nucleus through the MAPK pathway and promotes the combination of nuclear ERK and ELK1 to activate the expression of cyclin D1. Paxillin can also affect tumor cell EMT through the ERK signaling pathway. MC-LR promotes paxillin phosphorylation through the MAPK pathway. Ropivacaine reduces the activity of small GTPases, thereby inhibiting the MAPK/JNK signaling pathway to reduce the phosphorylation level of paxillin. GDP-9 promotes paxillin expression and paxillin phosphorylation through Smad-dependent pathways. CX-4945 can reduce paxillin expression and paxillin phosphorylation by inhibiting the TGF-β signaling pathway. Hesperetin can inhibit TGF-β-mediated Fyn activation by reducing paxillin phosphorylation to inhibit RhoA expression and rock activation, which affects tumor migration and invasion. IGF-IR increases paxillin phosphorylation by activating Akt and MAPK signaling cascades. PTPRT can dephosphorylate paxillin tyrosine-88 residue to inhibit the PI3K/AKT pathway and thus inhibit tumorigenesis. P50 and P65 can regulate the transcription and expression of paxillin, and PTEN can reduce the expression of paxillin by dephosphorylating PIP3 to inhibit the PI3K/AKT/NF-κB pathway

Possible Homo sapiens genes, matched automatically to the figure's text: EGFR, SRC, PTPRT, ELK1, CCND1
